RKM2 (SGD:S000002606)
Organism: Saccharomyces cerevisiae S288C
Type: Gene Ontology causal activity model

Annotated activities:
- RKM2 acts in peptidyl-lysine monomethylation [direct assay: PMID 17005568]
- RKM2 acts in peptidyl-lysine trimethylation [mutant phenotype: PMID 17005568]
- RKM2 has protein-lysine N-methyltransferase activity [direct assay: PMID 17005568]
Other statements:
- RKM2 has no recorded location [no data found: GO_REF:0000015]